MIR429 (microRNA 429)
Signalling relations curated in SPIKE. Organism: Homo sapiens.

Member of: mir-8 (family)
Downstream: MIR429 inhibits (-) ERBIN. Luciferase activity assay [Hyun 2009, PMID 20005803]
Downstream: MIR429 inhibits (-) ERRFI1. Luciferase activity assay [Adam 2009, PMID 19671845]
Downstream: MIR429 inhibits (-) ELMO2. Luciferase activity assay [Hyun 2009, PMID 20005803]
Downstream: MIR429 inhibits (-) WDR37. Luciferase activity assay [Hyun 2009, PMID 20005803]
Downstream: MIR429 inhibits (-) ZFPM2. Luciferase activity assay [Hyun 2009, PMID 20005803]
Downstream: MIR429 inhibits (-) KLHL20. Luciferase activity assay [Hyun 2009, PMID 20005803]
Downstream: MIR429 inhibits (-) BAP1. Luciferase activity assay [Hyun 2009, PMID 20005803]
Downstream: MIR429 inhibits (-) PTPRD. Luciferase activity assay [Hyun 2009, PMID 20005803]
Downstream: MIR429 inhibits (-) RERE. activity assay [Karres 2007, PMID 17923093]